Caption: Summary of the potential treatments tested so far in EDMD. Schematic drawing representing several treatment strategies that have been developed for EDMD. The portrayed treatments target diverse mechanisms occurring either in the cytoplasm, e.g., autophagy in the lysosomes, or in the nucleus, including exon-skipping or trans-splicing strategies. The treatment strategies addressed to EDMD have generally been developed to target MAPK signaling pathway or to induce autophagy and these include different inhibitors of components of these pathways such as selumetinib or temsirolimus. To target apoptosis, the utilization of shRNA specific to Fox O1 and 3 has been developed. Others treatments and strategies such as the use of paclitaxel to stabilize microtubules or gene therapy to convert the mutant transcript into a normal transcript or remove an in-frame exon containing a mutation have been studied. AKT, protein kinase B; ASK1, apoptosis signal-regulating kinase 1; ASO, antisense oligonucleotide; ERK, extracellular signal-regulated kinase; FoxO, forkhead box O; MEK1/2, MAPK/ERK kinase 1/2; MEKK1/4, mitogen-activated protein kinase kinase kinase 1/4; MKK3/6, mitogen-activated protein kinase kinase 3/6; MLK3, mitogen-activated protein kinase kinase kinase 11; mTORC1, mammalian target of rapamycin complex 1; PI3K, Phosphoinositide 3-kinase; Raf, proto-oncogen serine/threonine-protein kinase; TAK1, mitogen-activated protein kinase kinase kinase 7.
Paper: The Pathogenesis and Therapies of Striated Muscle Laminopathies. Astrid Brull, et al. Front Physiol. 2018;9:1533. PMC6218675, Figure 2
Pathway figure: Summary of the potential treatments tested so far in EDMD
